Organism: Bacillus subtilis 168
Source: SubtiWiki

Genes in order:
1. spoIIIAA (BSU_24430): AAA protease
2. spoIIIAB (BSU_24420): component of a type III secretion system
3. spoIIIAC (BSU_24410): component of a type III secretion system
4. spoIIIAD (BSU_24400): component of a type III secretion system
5. spoIIIAE (BSU_24390): component of a type III secretion system
6. spoIIIAF (BSU_24380): component of a type III secretion system
7. spoIIIAG (BSU_24370): component of a type III secretion system
8. spoIIIAH (BSU_24360): part of the transmembrane channel linking the mother cell and the forespore

Sigma factor: sigE
Repressed by: spoIIID

Operon: spoIIIAA to spoIIIAH operon
